CPD-19330 (cpd37148) in ModelSEED biochemistry

formula C167H297N16O81P8R, charge 0; SMILES *O[C@@H]1[C@H](O)[C@@H](NC(C)=O)[C@@H](O[C@H]2[C@@H](O)[C@@H](COP(=O)([O-])OCC[N+](C)(C)C)O[C@@H](OC[C@H](OC(=O)[C@@H](C)[NH3+])[C@H](O)[C@@H](COP(=O)([O-])OC[C@H]3O[C@@H](O[C@H]4[C@@H]([NH3+])[C@@H](C)O[C@H](O[C@@H]5[C@H](O)[C@@H](NC(C)=O)[C@@H](O[C@H]6[C@@H](O)[C@@H](COP(=O)([O-])OCC[N+](C)(C)C)O[C@@H](OC[C@H](OC(=O)[C@@H](C)[NH3+])[C@H](O)[C@@H](COP(=O)([O-])OC[C@H]7O[C@@H](O[C@H]8[C@@H]([NH3+])[C@@H](C)O[C@@H](OP(=O)([O-])OP(=O)([O-])OC/C=C(/C)CC/C=C(/C)CC/C=C(/C)CC/C=C(/C)CC/C=C(/C)CC/C=C(/C)CC/C=C(/C)CC/C=C(/C)CC/C=C(\C)CC/C=C(\C)CCC=C(C)C)[C@@H]8NC(C)=O)[C@H](O)[C@@H](O)[C@@H]7O)O[C@H]7O[C@H](CO)[C@H](O)[C@H](O)[C@H]7NC(C)=O)[C@@H]6NC(C)=O)O[C@@H]5COP(=O)([O-])OCC[N+](C)(C)C)[C@@H]4NC(C)=O)[C@H](O)[C@@H](O)[C@@H]3O)O[C@H]3O[C@H](CO)[C@H](O)[C@H](O)[C@H]3NC(C)=O)[C@@H]2NC(C)=O)O[C@@H]1COP(=O)([O-])OCC[N+](C)(C)C

Synonyms: [(Chol-P-GalNAc)-(Chol-P-GalNAc)-(D-Ala-Rib-ol)-P-Glc-AATGal]n-PP-undecaprenol; {[6-O-(choline-phospho)-N-acetyl-alpha-D-galactosaminyl]-(1->3)-[6-O-(choline-phospho)-N-acetyl-beta-D-galactosaminyl]-[6-O-(D-alanyl-phosphoribitol)]-beta-D-glucosyl-(1->3)-2-acetamido-4-amino-2,4,6-trideoxy-beta-D-galactosyl}n-diphospho-ditrans,octacis-undecaprenol

MetaCyc CPD-19330

Formed in:
- 1-Phosphatidyl-2-O-D-Ala-Glycerol + CPD-19337 <=> L-1-PHOSPHATIDYL-GLYCEROL + CPD-19330 (rxn45718)
Consumed in:
- 1,2-Diacyl-3-O-(alpha-D-glucopyranosyl)-sn-glycerol + CPD-19330 <=> H+ + Bactoprenyl diphosphate + Type-IV-LTA (rxn43553)